Pathway: IMP biosynthesis via de novo pathway
Organism: Vibrio parahaemolyticus serotype O3:K6 (strain RIMD 2210633)

Class: Purine metabolism

Sub-pathway: N(1)-(5-phospho-D-ribosyl)glycinamide from 5-phospho-alpha-D-ribose 1-diphosphate
Step 2 of 2: Phosphoribosylamine--glycine ligase, gene purD (VP2898), UniProt Q87KS8, EC 6.3.4.13
  5-phospho-beta-D-ribosylamine + glycine + ATP = N(1)-(5-phospho-beta-D-ribosyl)glycinamide + ADP + phosphate + H(+) [RHEA:17453]
  Cofactors: Mg(2+), Mn(2+)
  Evidence for the pathway: by sequence model

Sub-pathway: N(2)-formyl-N(1)-(5-phospho-D-ribosyl)glycinamide from N(1)-(5-phospho-D-ribosyl)glycinamide (formate route)
Step 1 of 1: Formate-dependent phosphoribosylglycinamide formyltransferase, gene purT (VP1297), UniProt Q87Q53, EC 6.3.1.21
  N(1)-(5-phospho-beta-D-ribosyl)glycinamide + formate + ATP => N(2)-formyl-N(1)-(5-phospho-beta-D-ribosyl)glycinamide + ADP + phosphate + H(+) [RHEA:24829]
  Function: Involved in the de novo purine biosynthesis. Catalyzes the transfer of formate to 5-phospho-ribosyl-glycinamide (GAR), producing 5-phospho-ribosyl-N-formylglycinamide (FGAR). Formate is provided by PurU via hydrolysis of 10-formyl-tetrahydrofolate.
  Evidence for the pathway: by sequence model

Sub-pathway: 5-amino-1-(5-phospho-D-ribosyl)imidazole from N(2)-formyl-N(1)-(5-phospho-D-ribosyl)glycinamide
Step 1 of 2: Phosphoribosylformylglycinamidine synthase, gene purL (VP0666), UniProt Q87RW0, EC 6.3.5.3
  N(2)-formyl-N(1)-(5-phospho-beta-D-ribosyl)glycinamide + L-glutamine + ATP + H2O = 2-formamido-N(1)-(5-O-phospho-beta-D-ribosyl)acetamidine + L-glutamate + ADP + phosphate + H(+) [RHEA:17129]
  Location: Cytoplasm
  Function: Phosphoribosylformylglycinamidine synthase involved in the purines biosynthetic pathway. Catalyzes the ATP-dependent conversion of formylglycinamide ribonucleotide (FGAR) and glutamine to yield formylglycinamidine ribonucleotide (FGAM) and glutamate.
  Evidence for the pathway: by sequence model
Step 2 of 2: Phosphoribosylformylglycinamidine cyclo-ligase, gene purM (VP2285), UniProt Q87MH0, EC 6.3.3.1
  2-formamido-N(1)-(5-O-phospho-beta-D-ribosyl)acetamidine + ATP = 5-amino-1-(5-phospho-beta-D-ribosyl)imidazole + ADP + phosphate + H(+) [RHEA:23032]
  Location: Cytoplasm
  Evidence for the pathway: by sequence model

Sub-pathway: 5-amino-1-(5-phospho-D-ribosyl)imidazole-4-carboxylate from 5-amino-1-(5-phospho-D-ribosyl)imidazole (N5-CAIR route)
Step 1 of 2: N5-carboxyaminoimidazole ribonucleotide synthase, gene purK (VP3037), UniProt Q87KE0, EC 6.3.4.18
  5-amino-1-(5-phospho-beta-D-ribosyl)imidazole + hydrogencarbonate + ATP = 5-carboxyamino-1-(5-phospho-D-ribosyl)imidazole + ADP + phosphate + 2 H(+) [RHEA:19317]
  Function: Catalyzes the ATP-dependent conversion of 5-aminoimidazole ribonucleotide (AIR) and HCO(3)(-) to N5-carboxyaminoimidazole ribonucleotide (N5-CAIR).
  Evidence for the pathway: by sequence model
Step 2 of 2: N5-carboxyaminoimidazole ribonucleotide mutase, gene purE (VP3036), UniProt Q87KE1, EC 5.4.99.18
  5-carboxyamino-1-(5-phospho-D-ribosyl)imidazole + H(+) = 5-amino-1-(5-phospho-D-ribosyl)imidazole-4-carboxylate [RHEA:13193]
  Function: Catalyzes the conversion of N5-carboxyaminoimidazole ribonucleotide (N5-CAIR) to 4-carboxy-5-aminoimidazole ribonucleotide (CAIR).
  Evidence for the pathway: by sequence model

Sub-pathway: 5-amino-1-(5-phospho-D-ribosyl)imidazole-4-carboxamide from 5-amino-1-(5-phospho-D-ribosyl)imidazole-4-carboxylate
Step 1 of 2: Phosphoribosylaminoimidazole-succinocarboxamide synthase, gene purC (VP1263), UniProt Q87Q87, EC 6.3.2.6
  5-amino-1-(5-phospho-D-ribosyl)imidazole-4-carboxylate + L-aspartate + ATP = (2S)-2-[5-amino-1-(5-phospho-beta-D-ribosyl)imidazole-4-carboxamido]succinate + ADP + phosphate + 2 H(+) [RHEA:22628]
  Evidence for the pathway: by sequence model

Sub-pathway: 5-formamido-1-(5-phospho-D-ribosyl)imidazole-4-carboxamide from 5-amino-1-(5-phospho-D-ribosyl)imidazole-4-carboxamide (10-formyl THF route)
Step 1 of 1: Bifunctional purine biosynthesis protein PurH, gene purH (VP2896), UniProt Q87KT0, EC 2.1.2.3, 3.5.4.10
  (6R)-10-formyltetrahydrofolate + 5-amino-1-(5-phospho-beta-D-ribosyl)imidazole-4-carboxamide = 5-formamido-1-(5-phospho-D-ribosyl)imidazole-4-carboxamide + (6S)-5,6,7,8-tetrahydrofolate [RHEA:22192]
  IMP + H2O = 5-formamido-1-(5-phospho-D-ribosyl)imidazole-4-carboxamide [RHEA:18445]
  Evidence for the pathway: by sequence model

Sub-pathway: IMP from 5-formamido-1-(5-phospho-D-ribosyl)imidazole-4-carboxamide
Step 1 of 1: Bifunctional purine biosynthesis protein PurH, gene purH (VP2896), UniProt Q87KT0, EC 2.1.2.3, 3.5.4.10
  (6R)-10-formyltetrahydrofolate + 5-amino-1-(5-phospho-beta-D-ribosyl)imidazole-4-carboxamide = 5-formamido-1-(5-phospho-D-ribosyl)imidazole-4-carboxamide + (6S)-5,6,7,8-tetrahydrofolate [RHEA:22192]
  IMP + H2O = 5-formamido-1-(5-phospho-D-ribosyl)imidazole-4-carboxamide [RHEA:18445]
  Evidence for the pathway: by sequence model
